Ortholog: interleukin 12 receptor beta-2
KEGG ortholog K05064
Symbol: IL12RB2

[Pathways]
- Cytokine-cytokine receptor interaction (map04060)
- JAK-STAT signaling pathway (map04630)
- Th1 and Th2 cell differentiation (map04658)
- Pathways in cancer (map05200)
- Inflammatory bowel disease (map05321)

[Functional classification]
- KEGG Orthology (KO) > Brite Hierarchies > Protein families: signaling and cellular processes > Cytokine receptors
- Cytokine receptors > Interleukin receptor families > IL6/12 receptor family

[Genes in model organisms]
- Homo sapiens (human): IL12RB2
- Mus musculus (house mouse): Il12rb2
- Rattus norvegicus (rat): Il12rb2
- Danio rerio (zebrafish): il12rb2

[References]
- Presky DH et al. A functional interleukin 12 receptor complex is composed of two beta-type cytokine receptor subunits. Proc Natl Acad Sci U S A 93:14002-7 (1996) PMID:8943050
